kallikrein related peptidase 14
Class: enzyme
Family: S1: Chymotrypsin
Genes: human KLK14; mouse Klk14; rat Klk14

Ligands:
1. compound 3 [PMID: 23849879] (inhibitor, inhibition; pIC50 5.9; human; PMID 23849879)
2. compound 4d [PMID: 25489658] (inhibitor, inhibition; pIC50 5.5; human; PMID 25489658)